Text mining of the figure suggests these Homo sapiens genes: IL16, GSK3A, GSK3B, AKT2, AKT3, AKT1, BDNF, PIK3CA, PIK3CG, PIK3R3, PIK3R4, PIK3CB, PIK3CD, PIK3R5, PIK3R6, NTRK2

Caption: Representative model of the NRF2 signaling pathway activation in myotonic dystrophy 1 (DM1), based on literature evidences. Brain-derived neurotrophic factor (BDNF) activation of PI3K/AKT pathway determines the inhibitory phosphorylation of GSK3β by blocking NRF2/KEAP-1-indipendent degradation. As BDNF is a NRF2 target, this can start a positive feedback contributing to NRF2 activation. At the same time, the transcription of NRF2 antioxidant target genes reduces oxidative stress in DM1 cells and the pro-inflammatory cytokine IL-1β levels.
Paper: Oxidative Stress in DNA Repeat Expansion Disorders: A Focus on NRF2 Signaling Involvement. Piergiorgio La Rosa, et al. Biomolecules. 2020 May;10(5):702. PMC7277112, F4
Pathway figure: Representative model of the NRF2 signaling pathway activation in myotonic dystrophy 1 (DM1), based on literature evidences
